(R)-pantothenate biosynthesis in Prochlorococcus marinus (strain MIT 9215)

Class: Cofactor biosynthesis

Sub-pathway: (R)-pantoate from 3-methyl-2-oxobutanoate
Step 1 of 2: 3-methyl-2-oxobutanoate hydroxymethyltransferase, gene panB (P9215_15391), UniProt A8G6C1, EC 2.1.2.11
  (6R)-5,10-methylene-5,6,7,8-tetrahydrofolate + 3-methyl-2-oxobutanoate + H2O = 2-dehydropantoate + (6S)-5,6,7,8-tetrahydrofolate [RHEA:11824]
  Cofactors: Mg(2+)
  Location: Cytoplasm
  Evidence for the pathway: by sequence model

Sub-pathway: (R)-pantothenate from (R)-pantoate and beta-alanine
Step 1 of 1: Bifunctional pantoate ligase/cytidylate kinase, gene panC/cmk (P9215_18631), UniProt A8G795, EC 6.3.2.1, 2.7.4.25
  (R)-pantoate + beta-alanine + ATP = (R)-pantothenate + AMP + diphosphate + H(+) [RHEA:10912]
  CMP + ATP = CDP + ADP [RHEA:11600]
  dCMP + ATP = dCDP + ADP [RHEA:25094]
  Location: Cytoplasm
  Evidence for the pathway: by sequence model
